Folate biosynthesis in Acinetobacter baumannii ATCC 17978
Subsystem of iACB23LX: Novel high-quality model of A. baumannii ATCC 17978 (BioModels MODEL2309120001), a genome-scale metabolic model of Acinetobacter baumannii ATCC 17978. It holds 18 reactions and 16 genes.

1. 4-amino-4-deoxychorismate synthase, EC 2.6.1.85
   Chorismate + L-Glutamine => 4-amino-4-deoxychorismate + L-Glutamate  (cytosol)
   Genes: YP_001085549.1

2. 4-aminobenzoate synthase, EC 4.1.3.38
   4-amino-4-deoxychorismate => 4-Aminobenzoate + H+ + Pyruvate  (cytosol)
   Genes: YP_001083735.1

3. Dihydropteroate synthase
   2 Amino 4 hydroxy 6 hydroxymethyl 7 8 dihydropteridine + 4-Aminobenzoate => Dihydropteroate + H2O  (cytosol)
   Genes: YP_001083725.1 or YP_001085695.1

4. Dihydrofolate synthase, EC 6.3.2.12, 6.3.2.17
   ATP + Dihydropteroate + L-Glutamate => ADP + 7,8-Dihydrofolate + H+ + Phosphate  (cytosol)
   Genes: YP_001085876.1

5. Dihydrofolate reductase, EC 1.5.1.3
   7,8-Dihydrofolate + H+ + NADPH <=> NADP+ + 5,6,7,8-Tetrahydrofolate  (cytosol)
   Genes: YP_001083514.1

6. Dihydrofolate reductase (NAD+), EC 1.5.1.3
   7,8-Dihydrofolate + H+ + NADH => NAD+ + 5,6,7,8-Tetrahydrofolate  (cytosol)
   Genes: YP_001083514.1

7. Dihydropteroate synthase, EC 2.5.1.15
   4-Aminobenzoate + 6-hydroxymethyl-dihydropterin pyrophosphate => Dihydropteroate + Diphosphate  (cytosol)
   Genes: YP_001085695.1 and YP_001083725.1

8. Alkaline phosphatase  Dihydroneopterin, EC 3.1.3.1
   2-Amino-4-hydroxy-6-(erythro-1,2,3-trihydroxypropyl)dihydropteridine triphosphate + 3 H2O => Dihydroneopterin + 2 H+ + 3 Phosphate  (cytosol)
   Genes: YP_001085693.1

9. Dihydroneopterin aldolase reversible, EC 4.1.2.25
   Dihydroneopterin => Glycolaldehyde + 6-hydroxymethyl dihydropterin  (cytosol)
   Genes: YP_001085173.1

10. 6-hydroxymethyl-dihydropterin pyrophosphokinase, EC 2.7.6.3
   6-hydroxymethyl dihydropterin + ATP => 6-hydroxymethyl-dihydropterin pyrophosphate + AMP + H+  (cytosol)
   Genes: YP_001085172.1 or YP_001083637.1

11. Dihydrofolate:NAD+ oxidoreductase, EC 1.5.1.3
   Folate + H+ + NADH => 7,8-Dihydrofolate + NAD+  (cytosol)
   Genes: YP_001083514.1

12. Dihydroneopterin triphosphate pyrophosphatase, EC 3.6.1.67
   2-Amino-4-hydroxy-6-(erythro-1,2,3-trihydroxypropyl)dihydropteridine triphosphate + H2O => Dihydroneopterin monophosphate + Diphosphate  (cytosol)
   Genes: YP_001083471.1 or YP_001085311.1

13. Dihydroneopterin monophosphate dephosphorylase, EC 3.6.1.-
   Dihydroneopterin monophosphate + H2O => Dihydroneopterin + Phosphate + H+  (cytosol)
   Genes: YP_001083407.1 or YP_001083471.1

14. Folate reductase, EC 1.5.1.3
   Folate + NADPH + H+ => 7,8-Dihydrofolate + NADP+  (cytosol)
   Genes: YP_001083514.1

15. GTP cyclohydrolase II
   GTP + 3 H2O => 2 5 Diamino 6 hydroxy 4 5 phosphoribosylamino pyrimidine + Formate + 2 H+ + Diphosphate  (cytosol)
   Genes: YP_001086106.1 or YP_001086379.1

16. 6-pyruvoyltetrahydropterin synthase, EC 4.2.3.12
   2-Amino-4-hydroxy-6-(erythro-1,2,3-trihydroxypropyl)dihydropteridine triphosphate => 6-Pyruvoyl-5,6,7,8-tetrahydropterin + Inorganic triphosphate  (cytosol)
   Genes: YP_001084595.1

17. 5,6,7,8-Tetrahydrofolate:NAD+ oxidoreductase, EC 1.5.1.3
   Folate + 2 H+ + 2 NADH => 2 NAD+ + 5,6,7,8-Tetrahydrofolate  (cytosol)
   Genes: YP_001083514.1

18. 5,6,7,8-Tetrahydrofolate:NADP+ oxidoreductase, EC 1.5.1.3
   Folate + 2 H+ + 2 NADPH => 2 NADP+ + 5,6,7,8-Tetrahydrofolate  (cytosol)
   Genes: YP_001083514.1